Category: Membrane-anchored Lipid-binding Protein (LAM)
Organism: Homo sapiens
Source: TCDB, family

Members (3):
- GRAMD1A, GRAMD1B, GRAMD1C